Centrin-1 (gene CETN1, UniProt Q32LE3, BMDBP02716)

Organism: Bos taurus
Type: enzyme
General function: Involved in calcium ion binding
Specific function: Plays a fundamental role in microtubule-organizing center structure and function (By similarity). Plays a role in sperm cilia formation (By similarity).

Associated metabolites:
Calcium